A KEGG ortholog group

Diseases
- Palmoplantar keratoderma, Nagashima type (H02264)

Functional classification
- KEGG Orthology (KO) > Brite Hierarchies > Protein families: metabolism > Peptidases and inhibitors
- Peptidases and inhibitors > Peptidase inhibitors > Family I4: serpin family

The ortholog described above: serpin B7
KEGG ortholog K13964
Symbol: SERPINB7

Genes in model organisms
- Homo sapiens (human): SERPINB7
- Mus musculus (house mouse): Serpinb7
- Rattus norvegicus (rat): Serpinb7

Cross-references
- GO: 0004867

References
- Miyata T et al. A mesangium-predominant gene, megsin, is a new serpin upregulated in IgA nephropathy. J Clin Invest 102:828-36 (1998) PMID:9710452
